Automatic matches of the figure's words to Homo sapiens gene names (unchecked): NOX1, IL1B, NLRP3, MAOB, BCL2, DDT
Automatic matches of the figure's words to Mus musculus gene names (unchecked): Nox1, Il1b, Nlrp3, da, Bcl2, Ddt

Caption: Cellular stress signaling in neurotoxicant-induced neuronal degeneration. Mitochondrial dysfunction is a central driver of PD and plays a significant role in PD pathogenesis. In the brain, MPTP is first metabolized to MPP+ by the enzyme MAO-B in glial cells. Upon uptake via DA transporter, MPP+ inhibits mitochondrial complex I. Similar to MPTP, rotenone, dieldrin, and PQ inhibit the mitochondrial respiratory chain, induce increased ROS release, and alter epigenetic modifications directly or indirectly via mitonuclear communication. Rotenone and dieldrin can also favor ROS production through PKCδ and NOX1, while PQ induces the generation of superoxide by transforming from PQ2+ to PQ+. Like other pesticides, DDT exposure induces oxidative stress, and it also causes mitochondrial impairment by altering the gene expression of the apoptosis regulator Bcl-2. DTT also induces neuroinflammation through the NFκB pathway. Similarly, excessive Mn increases the levels of inflammatory mediators, such as NLRP3, IL-1β, IL-6, and TNFα. Mn overload likely puts mitochondria under stress and promotes α-synuclein aggregation. V overexposure can not only induce neuroinflammation but also can bring about ROS production and DNA damage.
Paper: Impact of Environmental Risk Factors on Mitochondrial Dysfunction, Neuroinflammation, Protein Misfolding, and Oxidative Stress in the Etiopathogenesis of Parkinson’s Disease. Minhong Huang, et al. Int J Mol Sci. 2022 Sep;23(18):10808. PMC9505762, F1
Pathway figure: Impact of Environmental Risk Factors on Mitochondrial Dysfunction, Neuroinflammation, Protein Misfolding, and Oxidative Stress in the Etiopathogenesis of Parkinson’s Disease
